Text mining of the figure suggests these Homo sapiens genes: ABCG2, ABCC1, ABCB1, GPX1

Caption: Role of the glutathione pathway and ABC-transporter family in drug elimination and defense from ROS-mediated oxidative stress. Shaded diamonds represent intracellular drug and drug metabolites. Glutathione (GSH) is represented by clear pentagons. The rate-limiting step in its de novo biosynthesis is the enzyme glutamate-cysteine ligase (GCL). The balance of drug/drug metabolites and intracellular GSH is a significant determinant of drug levels and ROS stress. Glutathione peroxidase 1 (GPx1) reduces hydrogen peroxide generated after exposure to certain drugs, by oxidizing GSH to its disulfide form GSSG. Glutathione S-transferases (GST) conjugate GSH to drugs and drug metabolites, thus facilitating drug-conjugate elimination and efflux. GSTs also function as peroxidases to a lesser extent than GPx1 (not shown for simplicity). The ABC transporters ABCB1 (MDR1), ABCC1 (MRP1), and ABCC2 (MRP2) among others are involved in ATP-dependent efflux of drugs or drug-GS conjugates.
Paper: Members of the glutathione and ABC-transporter families are associated with clinical outcome in patients with diffuse large B-cell lymphoma. Charalambos Andreadis, et al. Blood. 2007 Apr 15;109(8):3409-3416. PMC1852238, F1
Pathway figure: Role of the glutathione pathway and ABC-transporter family in drug elimination and defense from ROS-mediated oxidative stress
